Organism: Homo sapiens
Source: UniProt keyword, keyword

Members (70):
ABHD5, AIFM2, ALDH3B2, ALOX15, APOB, AQP10, AQP7, ATG2A, ATG2B, AUP1, BSCL2, C18orf32, CES1, CHKA, CIDEA, CIDEB, CIDEC, CLSTN3, DGAT2, DHRSX, FAAH2, FAF2, GBF1, GIMAP2, GIMAP7, HILPDA, HSD17B11, HSD17B13, IRAK1, IRGC, LDAF1, LDAH, LIPE, LMLN, LPCAT1, LPCAT2, NSDHL, OSBPL2, PISD, PITPNM1, PLA2G4C, PLIN1, PLIN2, PLIN3, PLIN4, PLIN5, PNPLA2, PNPLA3, PNPLA7, PRPF19
RAB18, RAB7A, RBP1, RNF213, RSAD2, SIGMAR1, SMPD1, SPART, SPAST, STARD13, SYNGR2, TAOK3, TMT1A, TMT1B, TRAF6, UBE2G2, VPS13A, VPS13C, ZFYVE1, ZW10

Category: Lipid droplet